# NPY
Organism: Homo sapiens
Source: CellChatDB complex, pathway

Members (9):
- GPR83, NPY, NPY1R, NPY2R, NPY4R, NPY5R, NPY6R, PPY, PYY